Enzyme: dapdiamide synthase
EC 6.3.2.47
Class: Ligases > Forming carbon-nitrogen bonds > Acid-D-amino-acid ligases (peptide synthases)
Systematic name: 3-{[(2E)-4-amino-4-oxobut-2-enoyl]amino}-L-alanine:L-valine ligase (ADP-forming)
Also called: DdaF; dapdiamide A synthase

Reaction
(1) ATP + 3-{[(2E)-4-amino-4-oxobut-2-enoyl]amino}-L-alanine + L-valine = ADP + phosphate + 3-{[(2E)-4-amino-4-oxobut-2-enoyl]amino}-L-alanyl-L-valine
(2) ATP + 3-{[(2E)-4-amino-4-oxobut-2-enoyl]amino}-L-alanine + L-isoleucine = ADP + phosphate + 3-{[(2E)-4-amino-4-oxobut-2-enoyl]amino}-L-alanyl-L-isoleucine
(3) ATP + 3-{[(2E)-4-amino-4-oxobut-2-enoyl]amino}-L-alanine + L-leucine = ADP + phosphate + 3-{[(2E)-4-amino-4-oxobut-2-enoyl]amino}-L-alanyl-L-leucine
(4) ATP + 3-({[(2R,3R)-3-carbamoyloxiran-2-yl]carbonyl}amino)-L-alanine + L-valine = ADP + phosphate + 3-({[(2R,3R)-3-carbamoyloxiran-2-yl]carbonyl}amino)-L-alanyl-L-valine

Reactions in KEGG
ATP + 3-{[(2E)-4-Amino-4-oxobut-2-enoyl]amino}-L-alanine + L-Valine <=> ADP + Orthophosphate + Dapdiamide A (R10942)
ATP + 3-{[(2E)-4-Amino-4-oxobut-2-enoyl]amino}-L-alanine + L-Isoleucine <=> ADP + Orthophosphate + Dapdiamide B (R10943)
ATP + 3-{[(2E)-4-Amino-4-oxobut-2-enoyl]amino}-L-alanine + L-Leucine <=> ADP + Orthophosphate + Dapdiamide C (R10944)
ATP + N(beta)-Epoxysuccinamoyl-DAP + L-Valine <=> ADP + Orthophosphate + N(beta)-Epoxysuccinamoyl-DAP-Val (R10941)

Substrates
ATP; 3-{[(2E)-4-amino-4-oxobut-2-enoyl]amino}-L-alanine; L-valine; L-isoleucine; L-leucine; 3-({[(2R,3R)-3-carbamoyloxiran-2-yl]carbonyl}amino)-L-alanine

Products
ADP; phosphate; 3-{[(2E)-4-amino-4-oxobut-2-enoyl]amino}-L-alanyl-L-valine; 3-{[(2E)-4-amino-4-oxobut-2-enoyl]amino}-L-alanyl-L-isoleucine; 3-{[(2E)-4-amino-4-oxobut-2-enoyl]amino}-L-alanyl-L-leucine; 3-({[(2R,3R)-3-carbamoyloxiran-2-yl]carbonyl}amino)-L-alanyl-L-valine

Pathways
Biosynthesis of various antibiotics (map00998)
Metabolic pathways (map01100)
Biosynthesis of secondary metabolites (map01110)

Comment
The enzyme, characterized from the bacterium Pantoea agglomerans, is involved in biosynthesis of dapdiamide tripeptide antibiotics, a family of fumaramoyl- and epoxysuccinamoyl-peptides named for the presence of an (S)-2,3-diaminopropanoate (DAP) moiety and two amide linkages in their scaffold.

Orthologs
dapdiamide synthase (ddaF, K22114)

History
EC 6.3.2.47 created 2015, modified 2016

References
Hollenhorst MA et al. The ATP-dependent amide ligases DdaG and DdaF assemble the fumaramoyl-dipeptide scaffold of the dapdiamide antibiotics. Biochemistry 48:10467-72 (2009) PMID:19807062
Hollenhorst MA et al. The nonribosomal peptide synthetase enzyme DdaD tethers N(beta)-fumaramoyl-l-2,3-diaminopropionate for Fe(II)/alpha-ketoglutarate-dependent epoxidation by DdaC during dapdiamide antibiotic biosynthesis. J Am Chem Soc 132:15773-81 (2010) PMID:20945916
